5,8,11,14-Eicosatetraynoic Acid
Mus musculus, Comparative Toxicogenomics Database, MeSH D015117

5,8,11,14-Eicosatetraynoic Acid results in increased expression of mRNA:
- Egr1, Fos, Jun, Junb, Zfp36 (PMID 8764118)
- Ptgs2 (PMID 9013627)

5,8,11,14-Eicosatetraynoic Acid results in increased expression of protein:
- Ptgs2 (PMID 9013627)

5,8,11,14-Eicosatetraynoic Acid results in increased activity of protein:
- Trpa1 (PMID 15046718)

Interactions in context:
- 5,8,11,14-Eicosatetraynoic Acid inhibits the reaction [Lipopolysaccharides results in increased secretion of IL10 protein] (PMID 16313356)
- 5,8,11,14-Eicosatetraynoic Acid inhibits the reaction [Lipopolysaccharides results in increased secretion of IL12B protein] (PMID 16313356)
- 5,8,11,14-Eicosatetraynoic Acid inhibits the reaction [Tetradecanoylphorbol Acetate results in increased expression of IL1A mRNA] (PMID 8435107)
- 1-(5-Isoquinolinesulfonyl)-2-Methylpiperazine inhibits the reaction [5,8,11,14-Eicosatetraynoic Acid analog results in increased expression of JUNB mRNA] (PMID 8764118)
